POLE4: pathway-derived functional interactions
Reactome functional interaction network. Organism: Homo sapiens.

POLE4 is acted on by [activation] CDC45, CDC6, CDC7, CDK2, DBF4, MCM10, MCM2, MCM3, MCM4, MCM5, MCM6, MCM7, MCM8, ORC1, ORC2, ORC3, ORC4, ORC5, ORC6, RPA1, RPA2, RPA3, RPA4.
POLE4 is functionally linked, without direction, to [same complex, shared input] POLA1, POLA2, PRIM1, PRIM2.
POLE4 is functionally linked, without direction, to [same complex] POLE, POLE2, POLE3.